Increased, Disease susceptibility
Key event 323, AOP-Wiki

Level of organisation: Individual
Component: process Disease Susceptibility (D004198), action increased

Part of:
- Glucocorticoid Receptor Activation Leading to Increased Disease Susceptibility (AOP 14, as adverse outcome)